iEC1372_W3110: Glycine and Serine Metabolism
Organism: Escherichia coli str. K-12 substr. W3110
14 reactions and 15 genes.
The model file names no subsystems; reactions are grouped by the subsystem or pathway that their identifiers have in BiGG, VMH, KEGG or MetaCyc, so a group may be only a fragment of its pathway.

reaction | equation | compartment | EC | gene rule | PMID
DSERDHr: D-serine dehydrogenase | NADP+ + D-Serine ⇌ 2-Aminomalonate semialdehyde + H+ + NADPH | cytosol | - | Y7U_RS08085 | -
LSERDHr: L-serine dehydrogenase | NADP+ + L-Serine ⇌ 2-Aminomalonate semialdehyde + H+ + NADPH | cytosol | 1.1.1.276 | Y7U_RS08085 | -
GLYCK2: Glycerate kinase | ATP + (R)-Glycerate → D-Glycerate 2-phosphate + ADP + H+ | cytosol | 2.7.1.31, 2.7.1.165 | Y7U_RS16190 | -
MTRPOX: N-methyltryptophan oxidase | N-Methyltryptophan + H2O + O2 → Formaldehyde + Hydrogen peroxide + L-Tryptophan | cytosol | 1.5.3.2 | solA | -
PGCD: Phosphoglycerate dehydrogenase | 3-Phospho-D-glycerate + NAD+ → 3-Phosphohydroxypyruvate + H+ + NADH | cytosol | 1.1.1.95 | Y7U_RS15125 | -
PSERT: Phosphoserine transaminase | 3-Phosphohydroxypyruvate + L-Glutamate → 2-Oxoglutarate + O-Phospho-L-serine | cytosol | 2.6.1.52 | Y7U_RS04710 | -
PSP_L: Phosphoserine phosphatase (L-serine) | H2O + O-Phospho-L-serine → Phosphate + L-Serine | cytosol | 3.1.3.3 | serB | -
GHMT2r: Glycine hydroxymethyltransferase, reversible | L-Serine + 5,6,7,8-Tetrahydrofolate ⇌ Glycine + H2O + 5,10-Methylenetetrahydrofolate | cytosol | 2.1.2.1 | Y7U_RS13295 | -
GLYAT: Glycine C-acetyltransferase | Acetyl-CoA + Glycine ⇌ L-2-Amino-3-oxobutanoate + CoA | cytosol | 2.3.1.29, 2.3.1.37 | Y7U_RS19030 | -
SERD_L: L-serine deaminase | L-Serine → Ammonium + Pyruvate | cytosol | 4.3.1.15, 4.3.1.19, 4.3.1.17 | Y7U_RS16135 or Y7U_RS09505 or Y7U_RS14535 or tnaA | -
SARCOX: Sarcosine oxidase | H2O + O2 + Sarcosine → Formaldehyde + Glycine + Hydrogen peroxide | cytosol | 1.5.3.1 | solA | -
SERD_D: D-serine deaminase | D-Serine → Ammonium + Pyruvate | cytosol | 4.3.1.18 | Y7U_RS12380 | -
THRD: L-threonine dehydrogenase | NAD+ + L-Threonine → L-2-Amino-3-oxobutanoate + H+ + NADH | cytosol | 1.1.1.103 | tdh | -
PSP_Lpp: Phospho-L-serine phosphatase (periplasmic) | H2O + O-Phospho-L-serine → Phosphate + L-Serine | periplasm | 3.1.3.3 | aphA | -